# PaaR regulon

Organism: Nakamurella multipartita DSM 44233
Source: RegPrecise 3
Regulator type: Transcription factor
Regulation mode: repressor
Size: 9 genes in 2 operons
Method: comparative genomics reconstruction; positions are relative to the first gene's start codon

Regulated operons:
Operon paaR-paaH-paaI
  Site: ACTGACCGAATGATCGGTCAGC at -43 (score 6.1)
  paaR (Namu_2483): Transcriptional regulator of phenylacetic acid degradation, TetR family
  paaH (Namu_2482): 3-hydroxybutyryl-CoA dehydrogenase (EC 1.1.1.157)
  paaI (Namu_2481): Phenylacetic acid degradation protein PaaI, thioesterase
Operon paaA-paaB-paaC-paaD-paaE-paaZ
  Site: TCTTACTGACCGTTCGGTCAGT at -70 (score 6)
  paaA (Namu_2491): Phenylacetate-CoA oxygenase, PaaA subunit
  paaB (Namu_2490): Phenylacetate-CoA oxygenase, PaaB subunit
  paaC (Namu_2489): Phenylacetate-CoA oxygenase, PaaC subunit
  paaD (Namu_2488): Phenylacetate-CoA oxygenase, PaaD subunit
  paaE (Namu_2487): Probable phenylacetic acid degradation NADH oxidoreductase paaE (EC 1.-.-.-)
  paaZ (Namu_2485): Aldehyde dehydrogenase (EC 1.2.1.3), PaaZ

Biological process: Phenylacetic acid degradation
Effector: Phenylacetyl-CoA
Regulator family: TetR
Regulator locus tag: Namu_2483
Regulog: PaaR - Actinobacteria
